Galactosylgalactosylxylosylprotein 3-beta-glucuronosyltransferase 2 (gene B3GAT2, UniProt Q9NPZ5, HMDBP00934, locus 6q13); also called Beta-1,3-glucuronyltransferase 2, GlcAT-D, GlcAT-S, Glucuronosyltransferase S, UDP-glucuronosyltransferase S

Organism: Homo sapiens
EC: 2.4.1.135
Location: Golgi apparatus membrane; Single-pass type II membrane protein
General function: Involved in galactosylgalactosylxylosylprotein 3-beta-glucuronosyltransferase activity
Specific function: Involved in the biosynthesis of L2/HNK-1 carbohydrate epitope on both glycolipids and glycoproteins (By similarity).
Domains: Glyco_transf_43 (PF03360)

Reactions:
Uridine diphosphate glucuronic acid + 3-beta-D-galactosyl-4-beta-D-galactosyl-O-beta-D-xylosylprotein = Uridine 5'-diphosphate + 3-beta-D-glucuronosyl-3-beta-D-galactosyl-4-beta-D-galactosyl-O-beta-D-xylosylprotein (experimental data)

Associated metabolites:
Manganese; Uridine 5'-diphosphate; Uridine diphosphate glucuronic acid

Pathways:
Other types of O-glycan biosynthesis (map00514); protein glycosylation

Gene Ontology:
Biological process: carbohydrate metabolic process; chondroitin sulfate metabolic process; protein glycosylation
Cellular component: integral to membrane; Golgi membrane
Component: cell part; membrane
Function: catalytic activity; galactosylgalactosylxylosylprotein 3-beta-glucuronosyltransferase activity; glucuronosyltransferase activity; udp-glycosyltransferase activity; transferase activity, transferring glycosyl groups; transferase activity
Molecular function: galactosylgalactosylxylosylprotein 3-beta-glucuronosyltransferase activity; metal ion binding

References:
PMID 14574404, PMID 14702039, PMID 12522689, PMID 11853319